Organism: Sphingomonas wittichii RW1
Source: RegPrecise 3
Regulator type: Transcription factor
Regulation mode: repressor (activator)
Size: 32 genes in 9 operons
Method: comparative genomics reconstruction; positions are relative to the first gene's start codon

Regulated operons:
- Swit_2730. Site: ATTGCGATTGACTCGCAAT at -62 (score 5.6). Genes: Swit_2730: Hypothetical protein.
- tonB-piuC. Site: ATTGCGATTGATTTGCACT at -56 (score 5.3). Genes: tonB (Swit_4047): Ferric siderophore transport system, periplasmic binding protein TonB; piuC (Swit_4046): Iron-uptake factor PiuC.
- feoA-feoB. Site: ATTGATAATCACTCGCAGC at -19 (score 4.8). Genes: feoA (Swit_2450): Ferrous iron transport protein A; feoB (Swit_2451): Ferrous iron transport protein B.
- bfd-bfr. Site: ATTGATAGTCAGTTGCAAT at -50 (score 4.7). Genes: bfd (Swit_3138): Bacterioferritin-associated ferredoxin; bfr (Swit_3139): Bacterioferritin.
- omp3-omp2. Site: ATTGCGTTTGATTCGCATT at -72 (score 5.1). Genes: omp3 (Swit_3561): TonB-dependent siderophore receptor; omp2 (Swit_3560): TonB-dependent siderophore receptor.
- nuoA-nuoB-nuoC-nuoD-nuoE-Swit_2987-nuoF-Swit_2989-Swit_2990-nuoG-nuoH-nuoI-nuoJ-nuoK-nuoL-nuoM-nuoN. Site: GTTGCGAATCATTCTCACT at -104 (score 5.5). Genes: nuoA (Swit_2982): NADH ubiquinone oxidoreductase chain A (EC 1.6.5.3); nuoB (Swit_2983): NADH-ubiquinone oxidoreductase chain B (EC 1.6.5.3); nuoC (Swit_2984): NADH-ubiquinone oxidoreductase chain C (EC 1.6.5.3); nuoD (Swit_2985): NADH-ubiquinone oxidoreductase chain D (EC 1.6.5.3); nuoE (Swit_2986): NADH-ubiquinone oxidoreductase chain E (EC 1.6.5.3); Swit_2987: Hypothetical protein; nuoF (Swit_2988): NADH-ubiquinone oxidoreductase chain F (EC 1.6.5.3); Swit_2989: Hypothetical protein; Swit_2990: Hypothetical protein; nuoG (Swit_2991): NADH-ubiquinone oxidoreductase chain G (EC 1.6.5.3); nuoH (Swit_2992): NADH-ubiquinone oxidoreductase chain H (EC 1.6.5.3); nuoI (Swit_2993): NADH-ubiquinone oxidoreductase chain I (EC 1.6.5.3); nuoJ (Swit_2994): NADH-ubiquinone oxidoreductase chain J (EC 1.6.5.3); nuoK (Swit_2995): NADH-ubiquinone oxidoreductase chain K (EC 1.6.5.3); nuoL (Swit_2996): NADH-ubiquinone oxidoreductase chain L (EC 1.6.5.3); nuoM (Swit_2997): NADH-ubiquinone oxidoreductase chain M (EC 1.6.5.3); nuoN (Swit_2998): NADH-ubiquinone oxidoreductase chain N (EC 1.6.5.3).
- omp4. Sites: AATGAGAATCATTCTCAGA at -85 (score 4.9); TTTGCGATTCATTTTCAAT at -61 (score 5.1). Genes: omp4 (Swit_3225): TonB-dependent siderophore receptor.
- hemA. Site: ATTGGGAATCGTTCGCACT at -96 (score 5.2). Genes: hemA (Swit_3823): 5-aminolevulinate synthase (EC 2.3.1.37).
- PF03929-COG3656-Swit_0428-apbE. Site: ATTGCGAACAGTTCGCATT at -93 (score 5.8). Genes: PF03929 (Swit_0430): PepSY-associated TM helix domain protein; COG3656 (Swit_0429): Periplasmic-like protein; Swit_0428: Putative exported protein; apbE (Swit_0427): ApbE family lipoprotein.

Regulon: Fur regulon
Biological process: Iron homeostasis
Effector: Iron ion, (Fe2+)
Regulator family: FUR
Regulator locus tag: Swit_2385
Regulog: Fur - Sphingomonadales
